EC 1.5.99.6: spermidine dehydrogenase (BRENDA)
Synonyms: SpdH
BRENDA pathways: alanine metabolism
KEGG pathways: Arginine and proline metabolism; beta-Alanine metabolism
MetaCyc pathways: spermine and spermidine degradation II

Tabor, H.; Tabor, C.W. Biosynthesis and metabolism of 1,4-diaminobutane, spermidine, spermine, and related amines (1972), Adv. Enzymol. Relat. Areas Mol. Biol., 36, 203-268.
Organisms: Serratia marcescens
Natural substrates and products: spermidine + cytochrome c -> 1,3-diaminopropane + gamma-aminobutylaldehyde
Substrates and products: N,N'-bis(3-aminopropyl)-1,3-propanediamine + electron acceptor -> ? + reduced electron acceptor; N-(3-aminopropyl)-1,3-propanediamine + electron acceptor -> ? + reduced electron acceptor; N8-acetylspermidine + electron acceptor -> ? + reduced electron acceptor; spermidine + 2,6-dichlorophenolindophenol -> 1,3-diaminopropane + DELTA1-pyrroline + reduced 2,6-dichlorophenolindophenol; spermidine + electron acceptor -> 1,3-diaminopropane + DELTA1-pyrroline + reduced electron acceptor; spermidine + K3Fe(CN)6 -> 1,3-diaminopropane + DELTA1-pyrroline + ferrocyanide; spermine + electron acceptor -> ? + reduced electron acceptor (oxidized slowly)
Cofactors: FAD; heme; iron-protoporphyrin IX
Molecular weight: 76000 Da

Tabor, C.W.; Kellog, P.D. Identification of flavin adenine dinucleotide and heme in a homogeneous spermidine dehydrogenase from Serratia marcescens (1970), J. Biol. Chem., 245, 5424-5433.
Organisms: Serratia marcescens
Protein: ATCC 25179
Natural substrates and products: spermidine + cytochrome c -> 1,3-diaminopropane + gamma-aminobutylaldehyde (natural electron acceptor horse heart cytochrome c)
Substrates and products: monoacetylspermidine + electron acceptor -> ? + reduced electron acceptor; N,N'-bis(3-aminopropyl)-1,3-propanediamine + electron acceptor -> ? + reduced electron acceptor; N-(3-aminopropyl)-1,3-propanediamine + electron acceptor -> ? + reduced electron acceptor; N-(3-hydroxypropyl)-1,4-diaminobutane + electron acceptor -> ? + reduced electron acceptor; spermidine + 2,6-dichlorophenolindophenol -> 1,3-diaminopropane + DELTA1-pyrroline + reduced 2,6-dichlorophenolindophenol; spermidine + electron acceptor -> 1,3-diaminopropane + DELTA1-pyrroline + reduced electron acceptor; spermidine + K3Fe(CN)6 -> 1,3-diaminopropane + DELTA1-pyrroline + ferrocyanide; spermidine + phenazine methosulfate -> 1,3-diaminopropane + DELTA1-pyrroline + reduced phenazine methosulfate; spermine + electron acceptor -> ? + reduced electron acceptor
Cofactors: FAD; heme; iron-protoporphyrin IX
Specific activity: 420 µmol/min/mg
Subunits: monomer (1 * 76000, SDS-PAGE)
Molecular weight: 76000 Da (sedimentation equilibrium centrifugation, centrifugation in a sucrose density gradient); 79000 Da (sedimentation velocity centrifugation, diffusion coefficient)
Thermal stability: 58 °C (stable when heated for 5 min)
Storage: -20°C, can be stored in 0.1 M potassium phosphate buffer, pH 7.2 for over 6 months with less than 10% loss of activity

Tabor, C.W.; Kellog, P.D. Spermidine dehydrogenase (Serratia marcescens) (1971), Methods Enzymol., 17B, 746-753.
Organisms: Serratia marcescens
Substrates and products: 3,3'-diaminodipropylamine + electron acceptor -> ? + reduced electron acceptor; monoacetylspermidine + electron acceptor -> ? + reduced electron acceptor; N,N'-di(aminopropyl)-propanediamine + electron acceptor -> ? + reduced electron acceptor; spermidine + 2,6-dichlorophenolindophenol -> 1,3-diaminopropane + DELTA1-pyrroline + reduced 2,6-dichlorophenolindophenol; spermidine + electron acceptor -> 1,3-diaminopropane + DELTA1-pyrroline + reduced electron acceptor; spermidine + K3Fe(CN)6 -> 1,3-diaminopropane + DELTA1-pyrroline + ferrocyanide; spermidine + phenazine methosulfate -> 1,3-diaminopropane + DELTA1-pyrroline + reduced phenazine methosulfate; spermine + electron acceptor -> ? + reduced electron acceptor
Cofactors: FAD; iron-protoporphyrin IX
Inhibitors (-): p-chloromercuribenzoate; phenylhydrazine; Quinacrine
KM: at optimal pH Km for spermidine less than 0.0001 mM; 0.05 mM for spermine
Specific activity: 420 µmol/min/mg
Molecular weight: 76000 Da
pH optimum: 7.2 (spermidine as substrate); 8.8 (spermine as substrate)
Storage: -20°C, can be stored in supernatant solution for several weeks without loss of activity

Okada, M.; Kawashima, S.; Imahori, K. Affinity chromatography of putrescine oxidase from Micrococcus rubens and spermidine dehydrogenase from Serratia marcescens (1979), J. Biochem., 85, 1225-1233.
Organisms: Serratia marcescens
Protein: IAM 1067, Japan
Substrates and products: N-(3-aminopropyl)-1,3-diaminopropane + electron acceptor -> ? + reduced electron acceptor; spermidine + electron acceptor -> 1,3-diaminopropane + DELTA1-pyrroline + reduced electron acceptor; spermine + electron acceptor -> ? + reduced electron acceptor
Inhibitors (-): alpha,omega-Diamines; triamine
KM: 0.047 mM for N-(3-aminopropyl)-1,3-diaminopropane
Specific activity: 436 µmol/min/mg
Subunits: monomer (1 * 76000, SDS-PAGE)
Molecular weight: 76000 Da (1 * 76000, SDS-PAGE)

Okada, M.; Kawashima, S.; Imahori, K. Substrate binding characteristics of the active site of spermidine dehydrogenase from Serratia marcescens (1979), J. Biochem., 85, 1235-1243.
Organisms: Serratia marcescens
Substrates and products: N-alkylputrescine + electron acceptor -> ? + reduced electron acceptor; spermidine + electron acceptor -> 1,3-diaminopropane + DELTA1-pyrroline + reduced electron acceptor
Inhibitors (-): 1,3-diaminooctane; 1,4-diaminooctane; 1,6-diaminooctane; 1,8-diaminooctane (competitive inhibition)
Ki: 0.0023 mM for 1,8-diaminooctane; 0.34 mM for 1,6-diaminooctane (does not inhibit the enzyme when spermidine is used as substrate); 1 mM for 1,3-diaminooctane; 1.8 mM for 1,4-diaminooctane (does not inhibit the enzyme when spermidine is used as substrate)
Specific activity: 436 µmol/min/mg
pH optimum: 7.5 (spermidine); 7.5-10 (triamines and tetramines)

Okada, M.; Kawashima, S.; Imahori, K. Purification of spermidine dehydrogenase from Serratia marcescens by affinity chromatography (1983), Methods Enzymol., 94, 303-305.
Organisms: Serratia marcescens
Substrates and products: spermidine + electron acceptor -> 1,3-diaminopropane + DELTA1-pyrroline + reduced electron acceptor; spermidine + K3Fe(CN)6 -> 1,3-diaminopropane + DELTA1-pyrroline + ferrocyanide
Specific activity: 440 µmol/min/mg

Hisano, T.; Abe, S.; Wakashiro, M.; Kimura, A.; Murata, K. Effect of bivalent metal ions on the formation of spermidine dehydrogenase in Citrobacter freundii (1990), J. Ferment. Bioeng., 70, 280-282.
Organisms: Citrobacter freundii, Citrobacter freundii IFO12681, Pseudomonas aeruginosa, Serratia marcescens
Protein: IFO12681 [Citrobacter freundii, Citrobacter freundii IFO12681]
Substrates and products: N-(3-aminopropyl)-1,3-diaminopropane + electron acceptor -> ? + reduced electron acceptor [Serratia marcescens]; spermidine + electron acceptor -> 1,3-diaminopropane + DELTA1-pyrroline + reduced electron acceptor [Pseudomonas aeruginosa, Serratia marcescens, Citrobacter freundii, Citrobacter freundii IFO12681]; spermidine + K3Fe(CN)6 -> 1,3-diaminopropane + DELTA1-pyrroline + ferrocyanide [Pseudomonas aeruginosa, Serratia marcescens, Citrobacter freundii, Citrobacter freundii IFO12681]
Metals and ions: Ca2+ (effective in the formation of spermidine dehydrogenase) [Citrobacter freundii]; Fe2+ (effective in the formation of spermidine dehydrogenase) [Citrobacter freundii]; Mg2+ (effective in the formation of spermidine dehydrogenase) [Citrobacter freundii]

Hisano, T.; Abe, S.; Wakashiro, M.; Kimura, A.; Murata, K. Microbial spermidine dehydrogenase: Purification and properties of the enzyme in Pseudomonas aeruginosa and Citrobacter freundii (1990), J. Ferment. Bioeng., 69, 335-340.
Organisms: Citrobacter freundii, Citrobacter freundii IFO12681, Flavobacterium dormitator, Pseudomonas aeruginosa, Pseudomonas aeruginosa IFO3080, Serratia marcescens, Serratia marcescens IFO3046
Protein: IFO12681 [Citrobacter freundii, Citrobacter freundii IFO12681]; var. [Flavobacterium dormitator]; IFO3080 [Pseudomonas aeruginosa, Pseudomonas aeruginosa IFO3080]; IFO3046 [Serratia marcescens, Serratia marcescens IFO3046]
Substrates and products: spermidine + 2,6-dichlorophenolindophenol -> 1,3-diaminopropane + DELTA1-pyrroline + reduced 2,6-dichlorophenolindophenol [Pseudomonas aeruginosa, Serratia marcescens, Citrobacter freundii, Citrobacter freundii IFO12681, Pseudomonas aeruginosa IFO3080, Serratia marcescens IFO3046]; spermidine + electron acceptor -> 1,3-diaminopropane + DELTA1-pyrroline + reduced electron acceptor [Pseudomonas aeruginosa, Serratia marcescens, Citrobacter freundii, Flavobacterium dormitator, Citrobacter freundii IFO12681, Pseudomonas aeruginosa IFO3080, Serratia marcescens IFO3046]; spermidine + K3Fe(CN)6 -> 1,3-diaminopropane + DELTA1-pyrroline + ferrocyanide [Pseudomonas aeruginosa, Serratia marcescens, Citrobacter freundii, Citrobacter freundii IFO12681, Pseudomonas aeruginosa IFO3080, Serratia marcescens IFO3046]; spermine + electron acceptor -> ? + reduced electron acceptor [Pseudomonas aeruginosa, Serratia marcescens, Citrobacter freundii, Citrobacter freundii IFO12681, Pseudomonas aeruginosa IFO3080, Serratia marcescens IFO3046]
Cofactors: heme [Serratia marcescens, Citrobacter freundii]
Inhibitors (-): Hg2+ [Citrobacter freundii, Pseudomonas aeruginosa]; HgCl2 (inhibition almost complete) [Citrobacter freundii]; HgCl2 (inhibition by 30%) [Pseudomonas aeruginosa]; p-chloromercuribenzoate (slight inhibition) [Citrobacter freundii, Pseudomonas aeruginosa]; p-chloromercuribenzoate [Serratia marcescens]; Quinacrine [Citrobacter freundii, Serratia marcescens]
KM: 0.0104 mM for spermine (enzyme I) [Citrobacter freundii]; 0.0143 mM for spermine (enzyme I) [Citrobacter freundii]; 0.0183 mM for spermidine (enzyme II) [Citrobacter freundii]; 0.0244 mM for spermidine (enzyme I) [Citrobacter freundii]; 0.037 mM for spermidine [Pseudomonas aeruginosa]
Specific activity: 7.52 µmol/min/mg [Pseudomonas aeruginosa]; 97.5 µmol/min/mg [Citrobacter freundii]
Subunits: monomer [Serratia marcescens]; monomer (1 * 63000, SDS-PAGE) [Pseudomonas aeruginosa, Citrobacter freundii]
Molecular weight: 43000 Da (gel filtration) [Pseudomonas aeruginosa, Citrobacter freundii]; 63000 Da (SDS-PAGE) [Pseudomonas aeruginosa, Citrobacter freundii]; 76000 Da [Serratia marcescens]
pH optimum: 7 [Citrobacter freundii]; 7.2 [Serratia marcescens]; 8 [Pseudomonas aeruginosa]
Temperature optimum: 20-30 °C [Pseudomonas aeruginosa]; 50 °C [Citrobacter freundii]
pH stability: 5-10 [Pseudomonas aeruginosa]; 7-8 [Citrobacter freundii]
Thermal stability: 30 °C (stable below) [Pseudomonas aeruginosa]; 50 °C (stable below) [Citrobacter freundii]

Hisano, T.; Murata, K.; Matsushita, K.; Toyama, H.; Adachi, O. Characterization of membrane-bound spermidine dehydrogenase of Citrobacter freundii (1992), Biosci. Biotechnol. Biochem., 56, 1916-1920.
Organisms: Citrobacter freundii, Citrobacter freundii IFO12681
Protein: IFO12681 [Citrobacter freundii, Citrobacter freundii IFO12681]
Substrates and products: spermidine + electron acceptor -> 1,3-diaminopropane + DELTA1-pyrroline + reduced electron acceptor [Citrobacter freundii, Citrobacter freundii IFO12681]; spermidine + K3Fe(CN)6 -> 1,3-diaminopropane + DELTA1-pyrroline + ferrocyanide [Citrobacter freundii, Citrobacter freundii IFO12681]
Cofactors: heme [Citrobacter freundii]
Specific activity: 0.15 µmol/min/mg (crystalline enzyme) [Citrobacter freundii]; 130.7 µmol/min/mg [Citrobacter freundii]
Localisation: cytoplasm (membrane-bound, outer surface of the cytoplasmic membranes or periplasmic space of the organism) [Citrobacter freundii]
Subunits: monomer (1 * 65000, SDS-PAGE) [Citrobacter freundii]
Molecular weight: 65000 Da (gel filtration) [Citrobacter freundii]

Park, S.J.; Cho, Y.D. Purification and characterization of soybean cotyledonary spermidine dehydrogenase (1995), J. Biochem. Mol. Biol., 28, 408-413.
Organisms: Glycine max, Pseudomonas aeruginosa, Serratia marcescens
Protein: soybean [Glycine max]
Substrates and products: spermidine + electron acceptor -> 1,3-diaminopropane + DELTA1-pyrroline + reduced electron acceptor [Glycine max, Pseudomonas aeruginosa, Serratia marcescens]
Activators (+): diaminopropane [Glycine max]; spermidine [Glycine max]
Inhibitors (-): DTNB [Glycine max]; N-ethylmaleimide [Glycine max]; p-chloromercuribenzoate [Glycine max, Pseudomonas aeruginosa, Serratia marcescens]
KM: 0.037 mM for spermidine [Pseudomonas aeruginosa]; 0.61 mM for spermidine [Glycine max]
Specific activity: 800 µmol/min/mg [Glycine max]
Source tissue: cotyledon [Glycine max]
Subunits: dimer (2 * 65000, SDS-PAGE) [Glycine max]
Molecular weight: 65000 Da (2 * 65000, SDS-PAGE) [Glycine max]; 130000 Da (gel filtration) [Glycine max]
pH optimum: 9.3 [Glycine max]

Dasu, V.V.; Nakada, Y.; Ohnishi-Kameyama, M.; Kimura, K.; Itoh, Y. Characterization and a role of Pseudomonas aeruginosa spermidine dehydrogenase in polyamine catabolism (2006), Microbiology, 152, 2265-2272.
Organisms: Pseudomonas aeruginosa
Natural substrates and products: Pseudomonas aeruginosa does not produce sufficient amounts of the enzyme to perform a catabolic role in vivo
Substrates and products: spermidine + dichlorophenolindophenol -> 1,3-diaminopropane + 4-aminobutyraldehyde + reduced dichlorophenolindophenol (dichlorophenolindophenol results in 10% of the efficiency of ferricyanide); spermidine + ferricyanide -> 1,3-diaminopropane + 4-aminobutyraldehyde + ferrocyanide; spermidine + phenazine methosulfate -> 1,3-diaminopropane + 4-aminobutyraldehyde + reduced phenazine methosulfate (phenazine methosulfate results in 10% of the efficiency of ferricyanide); spermine + dichlorophenolindophenol -> spermidine + 3-aminopropionaldehyde + reduced dichlorophenolindophenol (dichlorophenolindophenol results in 10% of the efficiency of ferricyanide); spermine + ferricyanide -> spermidine + 3-aminopropionaldehyde + ferrocyanide; spermine + phenazine methosulfate -> spermidine + 3-aminopropionaldehyde + reduced phenazine methosulfate (phenazine methosulfate results in 10% of the efficiency of ferricyanide)
KM: 0.036 mM for spermidine
Localisation: membrane
Molecular weight: 69850 Da (MALDI-TOF-mass spectrometry)
Cloning: expression in Escherichia coli
Names used: SpdH

Tabor, C. Spermidine dehydrogenase from Serratia marcescens A heme-flavin enzyme (2018), Struct. Funct. Amine Oxidases (ed. Mondori B.), 1, 45-50 .
Organisms: Serratia marcescens
Substrates and products: spermidine + electron acceptor -> 1,3-diaminopropane + DELTA1-pyrroline + reduced electron acceptor
Application: analysis (enzyme can be assayed in the crude extract by oxygen utilization or by the reaction of the product DELTA1-pyrroline with o-aminobenzaldehyde)